MNXR178847: TRANS-RXNAVI-26524.ce.brachyexp.CPD-10543_CPD-10543

Reaction: PMF [side 1] + alpha-D-quinovopyranose [side 1] = PMF [side 2] + alpha-D-quinovopyranose [side 2]
Mass and charge balanced. Transport between compartments.

The same reaction in each source database:
- ModelSEED rxn29560 (TRANS-RXNAVI-26524.ce.brachyexp.CPD-10543_CPD-10543): H+ [outside] + Quinovose [outside] = H+ [inside] + Quinovose [inside]
